Wybutosine-tRNA(Phe) biosynthesis in Gallus gallus (Chicken)

Class: tRNA modification

Member: tRNA wybutosine-synthesizing protein 5, gene TYW5, UniProt E1C7T6, EC 1.14.11.42
  7-[(3S)-3-amino-3-carboxypropyl]wyosine(37) in tRNA(Phe) + 2-oxoglutarate + O2 => 7-(2-hydroxy-3-amino-3-carboxypropyl)wyosine(37) in tRNA(Phe) + succinate + CO2 [RHEA:37899]
  Cofactors: Fe(2+)
  Evidence for the pathway: by similarity
